Primary cilium
Organism: Homo sapiens
Source: HPA subcellular, main location

Members (6):
1. CDC42EP5, GPR161, GPR83, RSPH10B, RSPH10B2, SSTR3